Malonyl-CoA biosynthesis in Lemna minor (Common duckweed)

Class: Lipid metabolism

Sub-pathway: malonyl-CoA from acetyl-CoA
Step 1 of 1: Acetyl-coenzyme A carboxylase carboxyl transferase subunit beta, chloroplastic, gene accD, UniProt A9L9A5, EC 2.1.3.15
  N(6)-carboxybiotinyl-L-lysyl-[protein] + acetyl-CoA = N(6)-biotinyl-L-lysyl-[protein] + malonyl-CoA [RHEA:54728]
  Cofactors: Zn(2+)
  Location: Plastid, chloroplast stroma
  Function: Component of the acetyl coenzyme A carboxylase (ACC) complex. Biotin carboxylase (BC) catalyzes the carboxylation of biotin on its carrier protein (BCCP) and then the CO(2) group is transferred by the transcarboxylase to acetyl-CoA to form malonyl-CoA.
  Evidence for the pathway: by sequence model
